Triazolam
Rattus norvegicus, Comparative Toxicogenomics Database, MeSH D014229

Interactions in context:
- Triazolam inhibits the reaction [TRH protein modified form binds to TRHR protein] (PMID 2845442)
